Increase, Collagen accumulation leads to Pulmonary fibrosis
Key event relationship 1629, AOP-Wiki
Upstream event: Increase, Collagen accumulation
Downstream event: Pulmonary fibrosis

Taxa (evidence): mouse (high), rat (high), human (high)
Life stages: Adult (high)

Part of:
- Substance interaction with the pulmonary resident cell membrane components leading to pulmonary fibrosis (AOP 173)
- Latent Transforming Growth Factor beta1 activation leads to pulmonary fibrosis (AOP 241)

Description:
Fibrosis by definition is the end result of a healing process. It involves a series of lung remodelling and reorganisation events leading to permanent alteration in the lung architecture and a fixed scar tissue or fibrotic lesion (Wallace WA, 2007). Excessive deposition of extracellular matrix (ECM) or collagen is the hallmark of this disease and there is ample evidence to support this KER (Fukuda 1985, Meyer 2017, Richeldi 2017, Thannickal 2004, Zisman 2005).

Biological plausibility:
By definition, pulmonary fibrosis is characterized by excessive deposition of ECM and destruction of native lung architecture (Fukuda 1985, Richeldi 2017, Thannickal 2004). Thus, the plausibility of this association is undisputed.

Empirical evidence:
Excessive ECM deposition is the defining characteristic of pulmonary fibrosis, and the evidence to support this relationship is unequivocal. (Meyer 2017, Thannickal 2004, Zisman 2005).

Quantitative understanding:
Since the adverse outcome of lung fibrosis involves multiple cell types, cell - cell interactions and cell–biomolecule interactions, it is difficult to recapitulate the entire process in one model. Therefore, an integrated approach, such as one consisting of cell systems that assess individual KEs and quantitative relationships between the KEs, is needed to predict the AO in humans.

Taxonomic applicability:
Humans (Meyer 2017, Zisman 2005), rats (Williamson 2015), mice (Williamson 2015).

References:
-
Fukuda Y, Ferrans VJ, Schoenberger CI, Rennard SI, Crystal RG. Patterns of pulmonary structural remodeling after experimental paraquat toxicity. The morphogenesis of intraalveolar fibrosis. Am J Pathol. 1985 Mar;118(3):452-75.
-
Meyer KC. Pulmonary fibrosis, part I: epidemiology, pathogenesis, and diagnosis. Expert Rev Respir Med. 2017 May;11(5):343-359. doi: 10.1080/17476348.2017.1312346.
-
Richeldi L, Collard HR, Jones MG. Idiopathic pulmonary fibrosis. Lancet. 2017 May 13;389(10082):1941-1952. doi: 10.1016/S0140-6736(17)30866-8.
-
Thannickal VJ, Toews GB, White ES, Lynch JP 3rd, Martinez FJ. Mechanisms of pulmonary fibrosis. Annu Rev Med. 2004;55:395-417. doi: 10.1146/annurev.med.55.091902.103810.
-
Wallace WA, Fitch PM, Simpson AJ, Howie SE. Inflammation-associated remodelling and fibrosis in the lung - a process and an end point. Int J Exp Pathol. 2007 Apr;88(2):103-10. doi: 10.1111/j.1365-2613.2006.00515.x.
-
Williamson JD, Sadofsky LR, Hart SP. The pathogenesis of bleomycin-induced lung injury in animals and its applicability to human idiopathic pulmonary fibrosis. Exp Lung Res. 2015 Mar;41(2):57-73. doi: 10.3109/01902148.2014.979516.
-
Zisman DA, Keane MP, Belperio JA, Strieter RM, Lynch JP 3rd. Pulmonary fibrosis. Methods Mol Med. 2005;117:3-44. doi: 10.1385/1-59259-940-0:003.